Curated chemical-gene interactions, Comparative Toxicogenomics Database
Organism: Homo sapiens

Interactions in context:
- AKR1A1 protein results in increased reduction of the compound (PMID 10510318)
- AKR1B1 protein results in increased reduction of the compound (PMID 10510318)
- AKR1B15 protein results in increased metabolism of the compound (PMID 21276782)
- DHRS7 protein results in increased reduction of the compound (PMID 24246760)
- [Curcumin binds to the compound] which results in decreased activity of DYRK2 protein (PMID 33617879)

Compound: 4-nitrobenzaldehyde (MeSH C029915)
